Exchange in Acinetobacter baumannii ATCC 19606 = CIP 70.34 = JCM 6841
Subsystem of Curated model of A. baumannii ATCC 19606 (BioModels MODEL2406250008), a genome-scale metabolic model of Acinetobacter baumannii ATCC 19606 = CIP 70.34 = JCM 6841. It holds 125 reactions and 2 genes.

1. (R)-3-Hydroxy Butyric Acid:proton symporter
   External (R)-3-Hydroxybutanoate [extracellular] + External H+ [extracellular] <-> (R)-3-Hydroxybutanoate [cytoplasm] + H+ [cytoplasm]
   Genes: PROKKA_03730

2. 2-(1,2-Epoxy-1,2-dihydrophenyl)acetyl-CoA isomerase, EC 5.3.3.18
   2-(1,2-Epoxy-1,2-dihydrophenyl)acetyl-CoA -> 2-Oxepin-2(3H)-ylideneacetyl-CoA  (cytoplasm)
   Genes: PROKKA_03672

Boundary reactions, extracellular, leaves the system: External Sodium cation; External Adenosine; External (S)-Malate; External L-Alanine; External (S)-Lactate; External Glycine; External Isocitrate; External L-Aspartate; External L-Lysine; External L-Arginine; External L-Tyrosine; External Sucrose; External Mannitol; External L-Cysteine; External Uridine; External Uracil; External Choline; External L-Histidine; External L-Proline; External L-Threonine; External 3-Phospho-D-glycerate; External Cytidine; External Maltose; External D-Glutamate; External Taurine; External Isomaltose; External D-Gluconic acid; External L-Homoserine; External L-Tryptophan; External Deoxyguanosine; External Urea; External L-Methionine; External Deoxyadenosine; External Guanosine; External Succinate; External Nitrate; External Deoxyuridine; External Deoxycytidine; External H+; External 2-Phospho-D-glycerate; External alpha,alpha-Trehalose; External Thymidine; External D-Serine; External L-Glutamate; External 2-Oxoglutarate; External L-Isoleucine; External L-Leucine; External L-Valine; External L-Serine; External Ethanolamine; External DNA cytosine; External Ammonia; External L-Glutamine; External Glycolate; External Orthophosphate; External Formate; External alpha-D-Glucose; External Fumarate; External Xanthine; External Betaine; External D-Fructose; External Benzoate; External Putrescine; External Spermidine; External L-Phenylalanine; External Acetate; External N-Acetyl-D-glucosamine; External; External Nitrite; External L-Asparagine; External L-Ornithine; External Citrate; External Pyruvate; External Glyoxylate; External D-Glucose 1-phosphate; External 2-Oxobutanoate; External Glycerol; External myo-Inositol; External 4-Hydroxybenzoate; External Propanoate; External Acetoacetate; External Inosine; External D-Glucosamine; External Malonate; External D-Aspartate; External Tyramine; External (R)-Malate; External meso-Tartaric acid; External N-Acetyl-L-glutamate; External N-Acetyl-D-mannosamine; External Diacetyl; External D-Glucarate; External D-Galactarate; External (R,R)-Tartaric acid; External Decanoic acid; External (R,R)-Butane-2,3-diol; External Phenethylamine; External beta-D-Fructose 6-phosphate; External Ethanol; External D-Xylose; External D-Ribose; External 2-Hydroxybutanoate; External L-Alanyl-Glycine; External Glycine-L-Proline; External 4-Aminobutanoate; External Butyric acid; Hexanoate; External 2-Methylmaleate; External (S)-Citramalate; External (R)-3-Hydroxybutanoate; External 2-Oxovaleric acid; External Quinate; External Hydroxyproline; External L-Pyroglutamic acid; External AMP; External Heme; External GMP; External HYXN; External Thiamine.

Boundary reactions, extracellular, both ways: External Sulfate; External D-Alanine; External Oxygen; External alpha-D-Glucose 6-phosphate.